Candidate Homo sapiens genes, from OCR of the figure and alias matching: TLR2, TLR6, TLR1, TLR4, MYD88, TRAF6, RAC1, NFATC1, IRF3
Candidate Mus musculus genes, from OCR of the figure and alias matching: Tlr2, Tlr6, Tlr1, Myd88, Traf6, Rac1, Nfatc1, Irf3, Ifna

Caption: TLRs-mediated activation of osteoclastogenesis. TLR4 and TLR2 combine with PAMPs, such as LPS and lipoprotein, to form TLR4 dimer, TLR2/TLR1, and TLR2/TLR6 dimer. TLRs recruit TRAF6 with MyD88, and activate NF-κB and MAPK pathway (). NF-κB and MAPK pathways not only promote inflammatory cytokine production from osteoclast precursor cells, but also promote RNAKL/RANK dependent manner and facilitate nuclear fusion of osteoclast precursor cells (). TLR2/TLR1 dimer and TLR2/TLR6 dimer also activate PI3K-Akt pathway through recruitment of Rac1 and facilitate expression of NFATc1 (; ), while TLR4 dimer promotes expression of IFN-α and IFN-β though TRAM/TRIF/IRF3 signaling axis to negative regulate NFATc1 (; ). Figure was created using BioRender.com.
Paper: The Potential Role of RP105 in Regulation of Inflammation and Osteoclastogenesis During Inflammatory Diseases. Zhou Fan, et al. Front Cell Dev Biol. 2021;9:713254. PMC8369417, F3
Pathway figure: Potential Role of RP105 in Regulation of Inflammation and Osteoclastogenesis During Inflammatory Diseases
